Remdesivir Action Pathway (SMP0125968, PW127541)

Organism: Homo sapiens
Category: Metabolite Pathway / Drug Action

Proteins:
Solute carrier organic anion transporter family member 1B1 (SLCO1B1, Q9Y6L6); Liver carboxylesterase 1 (CES1, P23141); Cyclin-dependent kinase 2 (CDK2, P24941)

Compounds and other labels in the diagram:
D-Alanine; Inhibition; Magnesium; Manganese; nucleoside triphosphate; Protein; Pyrophosphate; Ribosome

Summary:
Remdesivir is a nucleoside analog used to treat RNA virus infections, including COVID-19, a disease caused by severe acute respiratory syndrome coronavirus 2 (SARS-CoV-2). Remdesivir was granted FDA emergency use Authorization on May 1, 2020, for use in adults and children with suspected or confirmed COVID-19 infection requiring hospitalization. It was fully approved by the FDA on October 22, 2020 for the treatment of COVID-19. The mechanism of the drug were found to be identical between SARS-CoV, SARS-CoV-2, and MERS-CoV. Severe acute respiratory syndrome conronavirus 2 (SARS-CoV-2) is the causative agent of COVID-19, and is a respiratory disease that is capable of progressing to viral pneumonia and acute respiratory distress syndrome (ARDS). COVID-19 can be fatal. Like other RNA viruses, SARS-CoV-2 depends on RNA-dependent RNA polymerase (RdRp) for genomic replication. Due to the much higher selectivity of mammalian DNA and RNA polymerases for ATP over remdesivir triphosphate, remdesivir is not a significant inhibitor of these mammalian enzymes. Remdesivir does, however, carry the risks for hypersensitivity reactions, including anaphylaxis, elevated transaminase levels and potential decreased efficacy when combined with hydroxychloroquine or chloroquine. SARS-CoV-2 lipoviroparticles enter target hepatocytes via receptor-mediated endocytosis. Viral RNA is released from the mature SARS-CoV-2 virion and translated at the endoplasmic reticulum. SARS-CoV-2 RNA is translated into Replicase polypotein 1ab by host ribosomes. Replicase Protein 1ab is cleaved by SARS-CoV-2 3C-like proteinase nsp5 and Papain-like protease nsp3 into various proteins required for RNA replication, mature virus synthesis, and the enzymes required for the cleavage of the polyprotein. These proteins include host translation inhibitor nsp1, non-structural protein 2, papain-like protease nsp3, non-structural protein 4, 3C-like proteinase nsp5, non-structural protein 6, non-structural protein 7, non-structural protein 8, RNA-capping enzyme subunit nsp9, non-structural protein 10, RNA-directed RNA polymerase nsp12, helicase nsp13, guanine-N7 methyltransferase nsp14, uridylate-specific endoribonuclease nsp15, and 2'-O-methyltransferase nsp16. SARS-CoV-2 RNA that was released from the virus is normally replicated by RNA polymerase which is comprised of nsp7, nsp8, and nsp12. Remdesivir is a phosphoramidite produg of a 1'-cyano-substituted adenosine nucleoside analogue that competes with ATP for incorporation into newly synthesized viral RNA by the RdRp complex. Remdesivir is cleaved to a monophosphate form through the actions of either carboxylesterase 1 or cathepsin A enzymes. Remdesivir nucleoside monophosphate is then phosphylated by undescribed kinases to remdesivir nucleoside triphosphate. Remdesivir Nucleoside Triphosphate inhibits RNA polymerase, by competing with ATP for incorporation into newly synthesized viral RNA. This prevents RNA replication from occurring. Because RNA replication does not occur, mature, infective viruses are unable to be assembled and released.

References:
PMID 33055231, PMID 32284326, PMID 26934220, PMID 28659436, PMID 29511076, PMID 32054787, PMID 12799156, PMID 32147516